Curated chemical-gene interactions, Comparative Toxicogenomics Database
Organism: Rattus norvegicus

The compound binds to protein:
- Cckar (PMID 18700727)

Interactions in context:
- [the compound analog binds to 4-nitrobenzofurazan] which binds to and results in increased activity of CCKAR protein (PMID 16779661)
- [the compound analog binds to acrylodan] which binds to and results in increased activity of CCKAR protein (PMID 16779661)

Compound: Cholecystokinin (MeSH D002766)
